Ganglioside GalNAc-GD1a(NeuGc/NeuAc)(d20:1(4E))
===============================================

SwissLipids class SLM:000758431.
Synonyms: N-acetyl-beta-D-galactosaminyl-(1->4)-[alpha-N-glycoloylneuraminosyl-(2->3)]-beta-D-galactosyl-(1->3)-N-acetyl-beta-D-galactosaminyl-(1->4)-[N-acetyl-alpha-neuraminosyl-(2->3)]-beta-D-galactosyl-(1->4)-beta-D-glucosyl-(1<->1')-ceramide(d20:1(4E))(2-)
Parent class: N-acetyl-beta-D-galactosaminyl-(1->4)-[alpha-N-glycoloylneuraminosyl-(2->3)]-beta-D-galactosyl-(1->3)-N-acetyl-beta-D-galactosaminyl-(1->4)-[N-acetyl-alpha-neuraminosyl-(2->3)]-beta-D-galactosyl-(1->4)-beta-D-glucosyl-(11')-ceramide(2-)
Formula: C77H128N5O45R
SMILES: [C@@]1(O[C@H]2[C@H]([C@H](O[C@H]([C@@H]2O)O[C@@H]3[C@H](O[C@@H](OC[C@@H]([C@@H](/C=C/CCCCCCCCCCCCCCC)O)NC(=O)*)[C@@H]([C@H]3O)O)CO)CO)O[C@H]4[C@@H]([C@H]([C@@H](O)[C@H](O4)CO)O[C@@H]5O[C@@H]([C@@H]([C@@H]([C@H]5O)O[C@]6(O[C@]([C@@H]([C@H](C6)O)NC(CO)=O)([C@@H]([C@@H](CO)O)O)[H])C([O-])=O)O[C@H]7[C@@H]([C@H]([C@@H](O)[C@H](O7)CO)O)NC(C)=O)CO)NC(C)=O)(O[C@]([C@H](NC(=O)C)[C@H](C1)O)([C@@H]([C@H](O)CO)O)[H])C([O-])=O
ChEBI: CHEBI:142012
Lipid structures in the class: 85